Fe(CN)2
KEGG compound C12218
Also called: Iron cyanide (Fe(CN)2)

Properties:
- Formula: C2FeN2
- Exact mass: 107.9411
- Mol weight: 107.88

Cross-references:
- PubChem: 14363
- ChEBI: 31594
- NIKKAJI: J1.161.438H
